Pathway figure: Sucrose signaling in plants
Paper: Sucrose signaling in plants. Jorge A. Tognetti, et al. Plant Signal Behav. 2013 Mar 1;8(3):e23316. PMC3676498

Caption: Figure 2. A schematic diagram of the Suc signaling pathway and its interaction with signaling by light and cold. Components of the intracellular Suc signaling pathway include the still unknown sensor, cytosolic intermediates, transcription factors that are target of Suc and the SURE response element found in many promoters exhibiting Suc regulation. Suc mimics the effect of high light and cold on a number of metabolic and developmental responses. Horizontal arrows indicate well-known (PhyA and ABA) and putative components of light and low temperature signaling pathways with may cross-talk with Suc.
